Pathway figure: Study methodology schematic
Paper: Microarray analysis of relative gene expression stability for selection of internal reference genes in the rhesus macaque brain. Nigel C Noriega, et al. BMC Mol Biol. 2010;11:47-47. PMC2914640, F1
Automatic matches of the figure's words to Mus musculus gene names (unchecked): hpc, amd, Set

Caption: Study methodology schematic. Flowchart outlining organization and groupings for analyses of data from the HRT and cycle studies. Alternating black and red text color is used for association of headings (left column) with appropriate rows of flowchart boxes.The six GABAergic pathway genes and three predicted normalizers for qRT-PCR are detailed in the methods. Numbered designations (1a, 1b.. 2c) refer to separate selections of sequences to be analyzed (detailed in methods), with HRT sequences from 1a to 1c, and cycle study sequences from 2a to 2c. AMD = amygdala; E2 = 17β-estradiol; E2+P4 = 17β-estradiol + progesterone; EF = early follicular (menstrual cycle phase); GABA = gamma-aminobutyric acid; HPC = hippocampus; LF = late follicular (menstrual cycle phase); MBH = arcuate nucleus of the medial basal hypothalamus; ML = mid luteal (menstrual cycle phase); OVX = ovariectomized; qRT-PCR = quantitative real-time polymerase chain reaction;
